2',3'-cyclic UMP(1-) (Homo sapiens): relations recorded in Recon X
The pairs below are inferred automatically from reactions and complexes. Any citations are for those, not for the pair itself.

2',3'-cyclic UMP(1-) is produced from 3'-UMP(2-) [PMID 12225906].
2',3'-cyclic UMP(1-) is used to produce 3'-UMP(2-) [PMID 12225906].